TBC1D10C: innate immunity interactions
Curated in InnateDB. Organism: Homo sapiens.

- APP interacts with TBC1D10C (physical association). protein array, PMID 21832049